TDRP (Homo sapiens): relations recorded in Comparative Toxicogenomics Database
Pathway Commons computed the links between genes from records about chemicals. Many just mean that two genes share a chemical or a treatment in the cited papers.

TDRP has its expression controlled by NOG [PMID 27188386].
TDRP is affected by 4,4'-sulfonyldiphenol [PMID 31601247]; Aflatoxin B2 alpha [PMID 30157460]; CH-223191 [PMID 28655636]; Lactic Acid [PMID 30851411]; aflatoxin B1 [PMID 30157460]; benzo[a]pyrene [PMID 30157460]; bisphenol A [PMID 31601247]; dicrotophos [PMID 28302478]; dorsomorphin [PMID 27188386]; entinostat [PMID 26272509, 27188386]; fulvestrant [PMID 31601247]; malathion [PMID 37047231]; mercury dibromide [PMID 26272509, 27188386]; methylmercury chloride [PMID 23179753, 27188386]; nickel atom [PMID 24768652, 25583101]; niclosamide [PMID 36318118]; panobinostat [PMID 26272509, 27188386]; phenylmercury acetate [PMID 26272509, 27188386]; sodium arsenite [PMID 34032870]; trichostatin A [PMID 24935251, 26272509, 27188386]; valproic acid [PMID 23179753, 24383497, 24935251, 26272509, 27188386, 28001369 and 1 more].